A KEGG ortholog group

[Pathways]
  ATP-dependent chromatin remodeling (map03082)

[Functional classification]
  KEGG Orthology (KO) > Brite Hierarchies > Protein families: genetic information processing > Chromosome and associated proteins
  Chromosome and associated proteins > Eukaryotic type > Histone modification proteins > HAT complexes > NSL complex
  Chromosome and associated proteins > Eukaryotic type > Centrosome formation proteins > Nde1-Su48 complex
  Chromosome and associated proteins > Eukaryotic type > Chromatin remodeling factors > INO80 complex

Name of this ortholog: microspherule protein 1
KEGG ortholog K11674
Symbol: MCRS1, INO80Q

[Genes in model organisms]
  Homo sapiens (human): MCRS1
  Mus musculus (house mouse): Mcrs1
  Drosophila melanogaster (fruit fly): Rcd5
  Caenorhabditis elegans (nematode): mcrs-1
  Rattus norvegicus (rat): Mcrs1
  Danio rerio (zebrafish): mcrs1

[References]
  Cai Y et al. Subunit composition and substrate specificity of a MOF-containing histone acetyltransferase distinct from the male-specific lethal (MSL) complex. J Biol Chem 285:4268-72 (2010) doi:10.1074/jbc.C109.087981
